An enzyme

[Reaction]
  Cyclizes part of a (1->4)-alpha-D-glucan chain by formation of a (1->4)-alpha-D-glucosidic bond

[Reactions in KEGG]
  Starch <=> Cyclomaltodextrin (R11260)

[Pathways]
  Starch and sucrose metabolism (map00500)
  Metabolic pathways (map01100)

Name of this enzyme: cyclomaltodextrin glucanotransferase
EC 2.4.1.19
Class: Transferases > Glycosyltransferases > Hexosyltransferases
Systematic name: (1->4)-alpha-D-glucan:(1->4)-alpha-D-glucan 4-alpha-D-[(1->4)-alpha-D-glucano]-transferase (cyclizing)
Also called: Bacillus macerans amylase; cyclodextrin glucanotransferase; alpha-cyclodextrin glucanotransferase; alpha-cyclodextrin glycosyltransferase; beta-cyclodextrin glucanotransferase; beta-cyclodextrin glycosyltransferase; gamma-cyclodextrin glycosyltransferase; cyclodextrin glycosyltransferase; cyclomaltodextrin glucotransferase; cyclomaltodextrin glycosyltransferase; konchizaimu; alpha-1,4-glucan 4-glycosyltransferase, cyclizing; BMA; CGTase; neutral-cyclodextrin glycosyltransferase; 1,4-alpha-D-glucan 4-alpha-D-(1,4-alpha-D-glucano)-transferase (cyclizing)

[Comment]
  Cyclomaltodextrins (Schardinger dextrins) of various sizes (6,7,8, etc. glucose units) are formed reversibly from starch and similar substrates. Will also disproportionate linear maltodextrins without cyclizing (cf. EC 2.4.1.25, 4-alpha-glucanotransferase).

[Orthologs]
  cyclomaltodextrin glucanotransferase (cgt, K00701)

[History]
  EC 2.4.1.19 created 1961

[References]
  DePinto JA and Campbell LL. Purification and properties of the amylase of Bacillus macerans. Biochemistry 7:114-20 (1968) PMID:5758537
  French D et al. Studies on the Schardinger dextrins. VII. Co-substrate specificity in coupling reactions of Macerans amylase. J Am Chem Soc 76:2387-2390 (1954)
  HEHRE EJ. Enzymic synthesis of polysaccharides: a biological type of polymerization. Adv Enzymol Relat Subj Biochem 11:297-337 (1951) PMID:24540594
  SCHWIMMER S. Evidence for the purity of Schardinger dextrinogenase. Arch Biochem Biophys 43:108-17 (1953) PMID:13031665
